Possible Homo sapiens genes, matched automatically to the figure's text: TYK2, JAK1, STAT1, STAT2, EIF2A, RNASEL

Caption: Schematic representation of pathways of type I interferon (IFN) induction and receptor signaling. Type I IFNs bind to receptors (IFNAR) on neighboring uninfected cells and activate JAK-STAT signaling pathways, which induce the expression of genes whose products interfere with viral replication. Type I IFNs also bind to receptors on infected cells and induce expression of genes whose products enhance the cell’s susceptibility to cytotoxic T lymphocyte (CTL)-mediated killing. The pathway targeted by feline coronavirus/feline peritonis virus (FeCoV/FIPV) is highlighted using . FeCoV infection inhibited the type I IFN synthesis that results in an inhibition of the protein synthesis. Natural Killer (NK) cells are drastically depleted from the peripheral blood mesenteric lymph nodes and spleen in FIPV-infected cats. Moreover, NK showed less cytotoxic activity in FIP-infected cats. dsRNA, Double-stranded RNA; PKR, Double-stranded RNA-activated protein kinase, EIF2-a, Eukaryotic translation initiation factor 2A; RNAse-L, Ribonuclease L; MHC, Major Histocompatibility Complex; NK, Natural Killer; Naive T, Naïve T cells; CD8+, Cytotoxic T lymphocytes; JAK1, Janus Kinase 1; TYK2, Tyrosine kinase 2; STAT1, Signal Transducer and Activator of Transcription 1; STAT2, Signal Transducer and Activator of Transcription 2; Mx GTPases, Mx dynamin-like GTPases; ISGs, Interferon stimulated genes.
Paper: Feline Coronavirus and Alpha-Herpesvirus Infections: Innate Immune Response and Immune Escape Mechanisms. Paolo Capozza, et al. Animals (Basel). 2021 Dec;11(12):3548. PMC8698202, F2
Pathway figure: Feline Coronavirus and Alpha-Herpesvirus Infections: Innate Immune Response and Immune Escape Mechanisms
